MNXR206164: reaction in the MetaNetX namespace

Reaction: carbamoyl phosphate (MNXM138) + L-ornithine (MNXM741175) = L-citrulline (MNXM1582139) + H(+) (MNXM1) + phosphate (MNXM9)
Mass and charge balanced.

The same reaction in each source database:
- VMH OCBT: Carbamoyl phosphate + Ornithine => h + hydrogenphosphate + L-citrulline
- VMH OCBTm: Ornithine + Carbamoyl phosphate => h + hydrogenphosphate + L-citrulline
